GabR regulon
Yersinia pestis KIM, RegPrecise 3

Biological process: Gamma-aminobutyrate utilization
Effector: Gamma-aminobutyric acid
Regulator family: GntR/MocR
Regulator locus tag: y1389
Regulog: GabR - Enterobacteriales
Regulator type: Transcription factor
Size: 4 genes in 1 operons
Method: comparative genomics reconstruction; positions are relative to the first gene's start codon

Regulated operons:
Operon gabT-gbtD-gbtB-gbtC
  Site: TTGGCACC-(14)-TTGGCACT-(7)-AGGGCGAC at -155 (score 12.4)
  gabT (y1390): Gamma-aminobutyrate:alpha-ketoglutarate aminotransferase (EC 2.6.1.19)
  gbtD (y1391): Predicted gamma-aminobutyrate ABC transporter, periplasmic binding protein
  gbtB (y1392): Predicted gamma-aminobutyrate ABC transporter, permease component
  gbtC (y1393): Predicted gamma-aminobutyrate ABC transporter, permease component
